MNXR196590: reaction in the MetaNetX namespace

Reaction: beta-fenchene (MNXM13293) = (-)-endo-fenchol (MNXM1371318)
Not balanced or not checked.

The same reaction in each source database:
- MetaCyc RXN-11274: (-)-endo-fenchol => beta-fenchene
